RBAK: innate immunity interactions
Curated in InnateDB. Organism: Homo sapiens.

ZNF707 interacts with RBAK (physical association). anti tag coimmunoprecipitation, epithelial cell, embryonic kidney cell line, PMID 26186194